Vehicle Emissions (part 3 of 15)
Homo sapiens, Comparative Toxicogenomics Database, MeSH D001335

- SB 203580 promotes the reaction [2-(2-amino-3-methoxyphenyl)-4H-1-benzopyran-4-one inhibits the reaction [Vehicle Emissions analog results in decreased secretion of CCL2 protein]] (PMID 10919993)
- tin protoporphyrin IX promotes the reaction [Vehicle Emissions analog results in increased expression of CCL2 mRNA] (PMID 25620054)
- [Vehicle Emissions analog co-treated with Dermatophagoides pteronyssinus antigen p 1] results in increased expression of CCL2 mRNA (PMID 10919993)
- [Vehicle Emissions analog co-treated with Dermatophagoides pteronyssinus antigen p 1] results in increased secretion of CCL2 protein (PMID 10919993)
- [Vehicle Emissions results in increased abundance of Particulate Matter] which results in increased expression of CCL2 mRNA (PMID 28013216)
- [Allergens co-treated with Vehicle Emissions] results in increased expression of CCL22 mRNA (PMID 27283384)
- CD80 protein affects the reaction [Vehicle Emissions analog promotes the reaction [Dermatophagoides pteronyssinus antigen p 1 results in increased expression of CCL22 protein]] (PMID 12023397)
- CD86 protein affects the reaction [Vehicle Emissions analog promotes the reaction [Dermatophagoides pteronyssinus antigen p 1 results in increased expression of CCL22 protein]] (PMID 12023397)
- Vehicle Emissions analog promotes the reaction [Dermatophagoides pteronyssinus antigen p 1 results in increased expression of CCL22 mRNA] (PMID 12023397)
- Vehicle Emissions analog promotes the reaction [Dermatophagoides pteronyssinus antigen p 1 results in increased expression of CCL22 protein] (PMID 12023397)
- Vehicle Emissions inhibits the reaction [Lipopolysaccharides results in increased expression of CCL4 mRNA] (PMID 14966191)
- 2-(2-amino-3-methoxyphenyl)-4H-1-benzopyran-4-one inhibits the reaction [Vehicle Emissions analog results in increased secretion of CCL5 protein] (PMID 10919993)
- Egtazic Acid inhibits the reaction [Vehicle Emissions results in increased secretion of CCL5 protein] (PMID 21245013)
- Glutathione inhibits the reaction [[Vehicle Emissions analog co-treated with Dermatophagoides pteronyssinus antigen p 1] results in increased secretion of CCL5 protein] (PMID 10919993)
- Glutathione inhibits the reaction [Vehicle Emissions analog results in increased secretion of CCL5 protein] (PMID 10919993)
- SB 203580 inhibits the reaction [Vehicle Emissions analog results in increased secretion of CCL5 protein] (PMID 10919993)
- SB 203580 promotes the reaction [2-(2-amino-3-methoxyphenyl)-4H-1-benzopyran-4-one inhibits the reaction [Vehicle Emissions analog results in decreased secretion of CCL5 protein]] (PMID 10919993)
- [Vehicle Emissions analog co-treated with Dermatophagoides pteronyssinus antigen p 1] results in increased expression of CCL5 mRNA (PMID 10919993)
- [Vehicle Emissions analog co-treated with Dermatophagoides pteronyssinus antigen p 1] results in increased secretion of CCL5 protein (PMID 10919993)
- Vehicle Emissions inhibits the reaction [Poly I-C results in increased expression of CCL5] (PMID 24709138)
- oxidized-L-alpha-1-palmitoyl-2-arachidonoyl-sn-glycero-3-phosphorylcholine promotes the reaction [Vehicle Emissions affects the expression of CCN1 mRNA] (PMID 17655762)
- Vehicle Emissions promotes the reaction [oxidized-L-alpha-1-palmitoyl-2-arachidonoyl-sn-glycero-3-phosphorylcholine affects the expression of CCN1 mRNA] (PMID 17655762)
- [Vehicle Emissions results in increased abundance of Particulate Matter] which results in decreased expression of CCN2 mRNA (PMID 38156290)
- [Vehicle Emissions results in increased abundance of Particulate Matter] which results in decreased expression of CCND1 mRNA (PMID 38156290)
- [Vehicle Emissions results in increased abundance of Particulate Matter] which results in increased expression of CCND2 mRNA (PMID 36877189)
- [Vehicle Emissions results in increased abundance of Particulate Matter] which results in increased expression of CCND3 mRNA (PMID 36877189)
- 2-methyl-2H-pyrazole-3-carboxylic acid (2-methyl-4-o-tolylazophenyl)amide inhibits the reaction [Vehicle Emissions results in increased expression of CCNJ mRNA] (PMID 28655636)
- [Vehicle Emissions results in increased abundance of Particulate Matter] which results in decreased expression of CCSER2 mRNA (PMID 36877189)
- oxidized-L-alpha-1-palmitoyl-2-arachidonoyl-sn-glycero-3-phosphorylcholine promotes the reaction [Vehicle Emissions affects the expression of CCT2 mRNA] (PMID 17655762)
- Vehicle Emissions promotes the reaction [oxidized-L-alpha-1-palmitoyl-2-arachidonoyl-sn-glycero-3-phosphorylcholine affects the expression of CCT2 mRNA] (PMID 17655762)
- oxidized-L-alpha-1-palmitoyl-2-arachidonoyl-sn-glycero-3-phosphorylcholine promotes the reaction [Vehicle Emissions affects the expression of CCT7 mRNA] (PMID 17655762)
- Vehicle Emissions promotes the reaction [oxidized-L-alpha-1-palmitoyl-2-arachidonoyl-sn-glycero-3-phosphorylcholine affects the expression of CCT7 mRNA] (PMID 17655762)
- [[Vehicle Emissions results in increased abundance of Particulate Matter] which co-treated with Allergens] results in increased expression of CD1A mRNA (PMID 38851342)
- [[Vehicle Emissions results in increased abundance of Particulate Matter] which co-treated with Allergens] results in increased expression of CD1B mRNA (PMID 38851342)
- [Vehicle Emissions results in increased abundance of Particulate Matter] which results in decreased expression of CD276 mRNA (PMID 36877189)
- oxidized-L-alpha-1-palmitoyl-2-arachidonoyl-sn-glycero-3-phosphorylcholine promotes the reaction [Vehicle Emissions affects the expression of CD2BP2 mRNA] (PMID 17655762)
- Vehicle Emissions promotes the reaction [oxidized-L-alpha-1-palmitoyl-2-arachidonoyl-sn-glycero-3-phosphorylcholine affects the expression of CD2BP2 mRNA] (PMID 17655762)
- [Allergens co-treated with Vehicle Emissions] results in increased expression of CD3E mRNA (PMID 27283384)
- [Allergens co-treated with Vehicle Emissions] results in increased expression of CD44 mRNA (PMID 27283384)
- oxidized-L-alpha-1-palmitoyl-2-arachidonoyl-sn-glycero-3-phosphorylcholine promotes the reaction [Vehicle Emissions affects the expression of CD44 mRNA] (PMID 17655762)
- Vehicle Emissions promotes the reaction [oxidized-L-alpha-1-palmitoyl-2-arachidonoyl-sn-glycero-3-phosphorylcholine affects the expression of CD44 mRNA] (PMID 17655762)
- [Vehicle Emissions results in increased abundance of Particulate Matter] which results in increased expression of CD46 mRNA (PMID 36877189)
- [Allergens co-treated with Vehicle Emissions] results in decreased expression of CD55 mRNA (PMID 27283384)
- [Allergens co-treated with Vehicle Emissions] results in increased expression of CD59 mRNA (PMID 27283384)
- 2-methyl-2H-pyrazole-3-carboxylic acid (2-methyl-4-o-tolylazophenyl)amide inhibits the reaction [Vehicle Emissions results in increased expression of CD74 mRNA] (PMID 28655636)
- [Allergens co-treated with Vehicle Emissions] results in increased expression of CD74 mRNA (PMID 27283384)
- [Vehicle Emissions results in increased abundance of Particulate Matter] inhibits the reaction [Allergens results in increased expression of CD80 mRNA] (PMID 38851342)
- [Vehicle Emissions results in increased abundance of Particulate Matter] which results in decreased expression of CD81 mRNA (PMID 36877189)
- [Allergens co-treated with Vehicle Emissions] results in increased expression of CD82 mRNA (PMID 27283384)
- NFE2L2 protein affects the reaction [Vehicle Emissions analog inhibits the reaction [Lipopolysaccharides results in increased expression of CD86 protein]] (PMID 16890772)
- Vehicle Emissions analog inhibits the reaction [CpG ODN 1826 results in increased expression of CD86 protein] (PMID 16890772)
- Vehicle Emissions analog inhibits the reaction [FSL-1 lipoprotein, synthetic results in increased expression of CD86 protein] (PMID 16890772)
- Vehicle Emissions analog inhibits the reaction [Lipopolysaccharides results in increased expression of CD86 protein] (PMID 16890772)
- Vehicle Emissions analog inhibits the reaction [Poly I-C results in increased expression of CD86 protein] (PMID 16890772)
- [Allergens co-treated with Vehicle Emissions] results in increased expression of CD8A mRNA (PMID 27283384)
- [Allergens co-treated with Vehicle Emissions] results in decreased expression of CD9 mRNA (PMID 27283384)
- [Vehicle Emissions results in increased abundance of Particulate Matter] which results in increased expression of CD9 mRNA (PMID 36877189)
- [Allergens co-treated with Vehicle Emissions] results in increased expression of CD96 mRNA (PMID 27283384)
- [Allergens co-treated with Vehicle Emissions] results in increased expression of CD99 mRNA (PMID 27283384)
- 2-methyl-2H-pyrazole-3-carboxylic acid (2-methyl-4-o-tolylazophenyl)amide inhibits the reaction [Vehicle Emissions results in increased expression of CDC14B mRNA] (PMID 28655636)
- [[Vehicle Emissions results in decreased abundance of Particulate Matter] which co-treated with Allergens] results in increased expression of CDC20 mRNA (PMID 38851342)
- [Vehicle Emissions results in increased abundance of Particulate Matter] which results in increased expression of CDC27 mRNA (PMID 36877189)
- [Vehicle Emissions results in increased abundance of Particulate Matter] which results in increased expression of CDC42 mRNA (PMID 36877189)
- [[Vehicle Emissions results in increased abundance of Particulate Matter] which co-treated with Allergens] results in increased expression of CDCA7L mRNA (PMID 38851342)
- [Vehicle Emissions results in increased abundance of Particulate Matter] which results in decreased expression of CDH1 mRNA (PMID 30010986)
- [Vehicle Emissions results in increased abundance of Particulate Matter] which results in decreased expression of CDH1 protein (PMID 30010986, 34852269)
- [Vehicle Emissions results in increased abundance of Particulate Matter] which results in increased expression of CDH2 mRNA (PMID 30010986)
- [Vehicle Emissions results in increased abundance of Particulate Matter] which results in decreased expression of CDH4 mRNA (PMID 38156290)
- Vehicle Emissions inhibits the reaction [KDR protein binds to CDH5 protein] (PMID 22507881)
- [Vehicle Emissions results in increased abundance of Particulate Matter] which results in increased expression of CDIPT mRNA (PMID 36877189)
- [Vehicle Emissions results in increased abundance of Particulate Matter] which results in increased expression of CDK11B mRNA (PMID 36877189)
- [Vehicle Emissions results in increased abundance of Particulate Matter] which results in decreased expression of CDK18 mRNA (PMID 36877189)
- [Vehicle Emissions results in increased abundance of Particulate Matter] which results in increased expression of CDK19 mRNA (PMID 36877189)
- [Vehicle Emissions results in increased abundance of Particulate Matter] which results in decreased expression of CDK7 mRNA (PMID 36877189)
- [Vehicle Emissions results in increased abundance of Particulate Matter] which results in increased expression of CDKL2 mRNA (PMID 36877189)
- [Vehicle Emissions results in increased abundance of Particulate Matter] which results in decreased expression of CDKL5 mRNA (PMID 36877189)
- 4-((3-bromophenyl)amino)-6,7-dimethoxyquinazoline inhibits the reaction [Vehicle Emissions results in increased expression of CDKN1A mRNA] (PMID 19329556)
- 4-((3-bromophenyl)amino)-6,7-dimethoxyquinazoline inhibits the reaction [Vehicle Emissions results in increased expression of CDKN1A protein] (PMID 19329556)
- AG 1879 inhibits the reaction [Vehicle Emissions results in increased expression of CDKN1A mRNA] (PMID 19329556)
- AG 1879 inhibits the reaction [Vehicle Emissions results in increased expression of CDKN1A protein] (PMID 19329556)
- [Allergens co-treated with Vehicle Emissions] results in decreased expression of CDKN1A mRNA (PMID 27283384)
- oxidized-L-alpha-1-palmitoyl-2-arachidonoyl-sn-glycero-3-phosphorylcholine promotes the reaction [Vehicle Emissions affects the expression of CDKN1A mRNA] (PMID 17655762)
- [STAT3 protein binds to CDKN1A promoter] promotes the reaction [Vehicle Emissions results in increased expression of CDKN1A mRNA] (PMID 19329556, 19329556)
- STAT3 protein promotes the reaction [Vehicle Emissions results in increased expression of CDKN1A mRNA] (PMID 19329556)
- [Vehicle Emissions co-treated with Biological Products] results in increased expression of CDKN1A mRNA (PMID 23454527)
- Vehicle Emissions promotes the reaction [oxidized-L-alpha-1-palmitoyl-2-arachidonoyl-sn-glycero-3-phosphorylcholine affects the expression of CDKN1A mRNA] (PMID 17655762)
- Acetylcysteine inhibits the reaction [[Vehicle Emissions results in increased abundance of Particulate Matter] inhibits the reaction [DNMT1 protein binds to CDKN2A promoter]] (PMID 31551408)
- Acetylcysteine inhibits the reaction [[Vehicle Emissions results in increased abundance of Particulate Matter] inhibits the reaction [EZH2 protein binds to CDKN2A promoter]] (PMID 31551408)
- Acetylcysteine inhibits the reaction [[Vehicle Emissions results in increased abundance of Particulate Matter] promotes the reaction [KDM2A protein binds to CDKN2A promoter]] (PMID 31551408)
- Acetylcysteine inhibits the reaction [[Vehicle Emissions results in increased abundance of Particulate Matter] promotes the reaction [TET1 protein binds to CDKN2A promoter]] (PMID 31551408)
- Acetylcysteine inhibits the reaction [[Vehicle Emissions results in increased abundance of Particulate Matter] which results in increased expression of CDKN2A protein] (PMID 31551408)
- KDM2A protein affects the reaction [[Vehicle Emissions results in increased abundance of Particulate Matter] which results in increased expression of CDKN2A protein] (PMID 31551408)
- TET1 protein affects the reaction [[Vehicle Emissions results in increased abundance of Particulate Matter] which results in increased expression of CDKN2A protein] (PMID 31551408)
- [Vehicle Emissions results in increased abundance of Particulate Matter] inhibits the reaction [DNMT1 protein binds to CDKN2A promoter] (PMID 31551408)
- [Vehicle Emissions results in increased abundance of Particulate Matter] inhibits the reaction [DNMT3B protein binds to CDKN2A promoter] (PMID 31551408)
- [Vehicle Emissions results in increased abundance of Particulate Matter] inhibits the reaction [EZH2 protein binds to CDKN2A promoter] (PMID 31551408)
- [Vehicle Emissions results in increased abundance of Particulate Matter] promotes the reaction [KDM2A protein binds to CDKN2A promoter] (PMID 31551408)
- [Vehicle Emissions results in increased abundance of Particulate Matter] promotes the reaction [TET1 protein binds to CDKN2A promoter] (PMID 31551408)
- [Vehicle Emissions results in increased abundance of Particulate Matter] which results in decreased methylation of CDKN2A promoter (PMID 31551408)
- [Vehicle Emissions results in increased abundance of Particulate Matter] which results in increased expression of CDKN2A mRNA (PMID 31551408)
- [Vehicle Emissions results in increased abundance of Particulate Matter] which results in increased expression of CDKN2A protein (PMID 31551408)
- 2-methyl-2H-pyrazole-3-carboxylic acid (2-methyl-4-o-tolylazophenyl)amide inhibits the reaction [Vehicle Emissions results in decreased expression of CDKN3 mRNA] (PMID 28655636)
- [Allergens co-treated with Vehicle Emissions] results in decreased expression of CEBPB mRNA (PMID 27283384)
- oxidized-L-alpha-1-palmitoyl-2-arachidonoyl-sn-glycero-3-phosphorylcholine promotes the reaction [Vehicle Emissions affects the expression of CEBPB mRNA] (PMID 17655762)
- Vehicle Emissions promotes the reaction [oxidized-L-alpha-1-palmitoyl-2-arachidonoyl-sn-glycero-3-phosphorylcholine affects the expression of CEBPB mRNA] (PMID 17655762)
- 2-methyl-2H-pyrazole-3-carboxylic acid (2-methyl-4-o-tolylazophenyl)amide inhibits the reaction [Vehicle Emissions results in decreased expression of CENATAC mRNA] (PMID 28655636)
- [Vehicle Emissions results in increased abundance of Particulate Matter] which results in increased expression of CENPT mRNA (PMID 36877189)
- [Vehicle Emissions results in increased abundance of Particulate Matter] which affects the expression of CEP104 mRNA (PMID 36877189)
- [Vehicle Emissions results in increased abundance of Particulate Matter] which results in decreased expression of CEP170 mRNA (PMID 36877189)
- [Vehicle Emissions results in increased abundance of Particulate Matter] which results in increased expression of CEP70 mRNA (PMID 36877189)
- [Vehicle Emissions results in increased abundance of Particulate Matter] which results in decreased expression of CERS2 mRNA (PMID 36877189)
- [Vehicle Emissions results in increased abundance of Particulate Matter] which results in increased expression of CERS5 mRNA (PMID 36877189)
- [Allergens co-treated with Vehicle Emissions] results in decreased expression of CFB mRNA (PMID 27283384)
- [Allergens co-treated with Vehicle Emissions] results in increased expression of CFD mRNA (PMID 27283384)
- [Allergens co-treated with Vehicle Emissions] results in decreased expression of CFH mRNA (PMID 27283384)
- Ascorbic Acid inhibits the reaction [Vehicle Emissions results in decreased activity of CFTR protein] (PMID 34601066)
- ivacaftor inhibits the reaction [Vehicle Emissions results in decreased activity of CFTR protein] (PMID 34601066)
- naringenin inhibits the reaction [[Vehicle Emissions results in increased abundance of Particulate Matter] which results in decreased expression of CFTR mRNA] (PMID 31301536)
- naringenin inhibits the reaction [[Vehicle Emissions results in increased abundance of Particulate Matter] which results in decreased expression of CFTR protein] (PMID 31301536)
- Roflumilast inhibits the reaction [[Vehicle Emissions results in increased abundance of Particulate Matter] which results in decreased expression of CFTR mRNA] (PMID 31301536)
- Roflumilast inhibits the reaction [[Vehicle Emissions results in increased abundance of Particulate Matter] which results in decreased expression of CFTR protein] (PMID 31301536)
- [Vehicle Emissions results in increased abundance of Particulate Matter] which results in decreased expression of CFTR mRNA (PMID 31301536)
- [Vehicle Emissions results in increased abundance of Particulate Matter] which results in decreased expression of CFTR protein (PMID 31301536)
- 2-methyl-2H-pyrazole-3-carboxylic acid (2-methyl-4-o-tolylazophenyl)amide inhibits the reaction [Vehicle Emissions results in decreased expression of CHCHD7 mRNA] (PMID 28655636)
- [Vehicle Emissions results in increased abundance of Particulate Matter] which affects the expression of CHCHD7 mRNA (PMID 36877189)
- [Vehicle Emissions results in increased abundance of Particulate Matter] which results in increased expression of CHD4 mRNA (PMID 36877189)
- [Vehicle Emissions results in increased abundance of Particulate Matter] which results in decreased expression of CHD8 mRNA (PMID 36877189)
- 2-methyl-2H-pyrazole-3-carboxylic acid (2-methyl-4-o-tolylazophenyl)amide inhibits the reaction [Vehicle Emissions results in decreased expression of CHEK1 mRNA] (PMID 28655636)
- [Vehicle Emissions results in increased abundance of Particulate Matter] which results in decreased expression of CHEK1 mRNA (PMID 36877189)
- [Vehicle Emissions results in increased abundance of Particulate Matter] which results in increased expression of CHERP mRNA (PMID 36877189)
- 2-methyl-2H-pyrazole-3-carboxylic acid (2-methyl-4-o-tolylazophenyl)amide inhibits the reaction [Vehicle Emissions results in decreased expression of CHI3L2 mRNA] (PMID 28655636)
- 2-methyl-2H-pyrazole-3-carboxylic acid (2-methyl-4-o-tolylazophenyl)amide inhibits the reaction [Vehicle Emissions results in decreased expression of CHKB-DT mRNA] (PMID 28655636)
- [[Vehicle Emissions results in increased abundance of Particulate Matter] which co-treated with Allergens] results in increased expression of CHRFAM7A mRNA (PMID 38851342)
- [[Vehicle Emissions results in increased abundance of Particulate Matter] which co-treated with Allergens] results in increased expression of CHRNA5 mRNA (PMID 38851342)
- [Vehicle Emissions results in increased abundance of Particulate Matter] which results in decreased expression of CHST14 mRNA (PMID 36877189)
- [Air Pollutants results in increased abundance of Vehicle Emissions] which results in increased expression of CHST6 mRNA (PMID 26039251)
- [Vehicle Emissions results in increased abundance of Particulate Matter] which results in increased expression of CHST6 mRNA (PMID 26039251)
- [Vehicle Emissions results in increased abundance of Particulate Matter] which affects the expression of CHTOP mRNA (PMID 36877189)
- [Allergens co-treated with Vehicle Emissions] results in decreased expression of CHUK mRNA (PMID 27283384)
- [Vehicle Emissions results in increased abundance of Particulate Matter] which results in decreased expression of CHURC1-FNTB mRNA (PMID 36877189)
- [Allergens co-treated with Vehicle Emissions] results in increased expression of CIITA mRNA (PMID 27283384)
- [Vehicle Emissions results in increased abundance of Particulate Matter] which results in increased expression of CILK1 mRNA (PMID 36877189)
- [Air Pollutants, Occupational results in increased abundance of Vehicle Emissions] which results in increased expression of CITED2 mRNA (PMID 27809917)
- [Vehicle Emissions results in increased abundance of Particulate Matter] which results in increased expression of CITED2 mRNA (PMID 36877189)
- 2-methyl-2H-pyrazole-3-carboxylic acid (2-methyl-4-o-tolylazophenyl)amide inhibits the reaction [Vehicle Emissions results in increased expression of CLCA4 mRNA] (PMID 28655636)
- [Vehicle Emissions results in increased abundance of Particulate Matter] which results in decreased expression of CLCC1 mRNA (PMID 36877189)
- [Vehicle Emissions results in increased abundance of Particulate Matter] which results in increased expression of CLCN3 mRNA (PMID 36877189)
- [Vehicle Emissions results in increased abundance of Particulate Matter] which results in decreased expression of CLDN12 mRNA (PMID 36877189)
- [Vehicle Emissions results in increased abundance of Particulate Matter] which results in increased expression of CLN3 mRNA (PMID 36877189)
- [Vehicle Emissions results in increased abundance of Particulate Matter] which results in decreased expression of CLOCK mRNA (PMID 36877189)
- oxidized-L-alpha-1-palmitoyl-2-arachidonoyl-sn-glycero-3-phosphorylcholine promotes the reaction [Vehicle Emissions affects the expression of CLU mRNA] (PMID 17655762)
- Vehicle Emissions promotes the reaction [oxidized-L-alpha-1-palmitoyl-2-arachidonoyl-sn-glycero-3-phosphorylcholine affects the expression of CLU mRNA] (PMID 17655762)
- [Vehicle Emissions results in decreased methylation of CMTM1 gene] which results in increased expression of CMTM1 mRNA (PMID 30090644, 30090644)
- 2-methyl-2H-pyrazole-3-carboxylic acid (2-methyl-4-o-tolylazophenyl)amide inhibits the reaction [Vehicle Emissions results in decreased expression of CNN1 mRNA] (PMID 28655636)
- [Vehicle Emissions affects the methylation of CNTF gene] which results in increased expression of CNTF mRNA (PMID 30090644, 30090644)
- [Vehicle Emissions results in increased abundance of Particulate Matter] which results in increased expression of COG6 mRNA (PMID 36877189)
- [Vehicle Emissions results in increased abundance of Particulate Matter] which results in decreased expression of COL12A1 mRNA (PMID 36877189)
- 2-methyl-2H-pyrazole-3-carboxylic acid (2-methyl-4-o-tolylazophenyl)amide inhibits the reaction [Vehicle Emissions results in decreased expression of COL18A1 mRNA] (PMID 28655636)
- [Vehicle Emissions results in increased abundance of Particulate Matter] which results in increased expression of COL18A1 mRNA (PMID 36877189)
- [Vehicle Emissions results in increased abundance of Particulate Matter] which results in increased expression of COL25A1 mRNA (PMID 38156290)
- oxidized-L-alpha-1-palmitoyl-2-arachidonoyl-sn-glycero-3-phosphorylcholine promotes the reaction [Vehicle Emissions affects the expression of COL4A1 mRNA] (PMID 17655762)
- Vehicle Emissions promotes the reaction [oxidized-L-alpha-1-palmitoyl-2-arachidonoyl-sn-glycero-3-phosphorylcholine affects the expression of COL4A1 mRNA] (PMID 17655762)
- [Vehicle Emissions results in increased abundance of Particulate Matter] which results in increased expression of COL5A2 mRNA (PMID 36877189)
- 2-methyl-2H-pyrazole-3-carboxylic acid (2-methyl-4-o-tolylazophenyl)amide inhibits the reaction [Vehicle Emissions results in decreased expression of COMMD5 mRNA] (PMID 28655636)
- [Vehicle Emissions results in increased abundance of Particulate Matter] which results in decreased expression of COPA mRNA (PMID 36877189)
- [Vehicle Emissions results in increased abundance of Particulate Matter] which results in decreased expression of COPS5 mRNA (PMID 36877189)
- 2-methyl-2H-pyrazole-3-carboxylic acid (2-methyl-4-o-tolylazophenyl)amide inhibits the reaction [Vehicle Emissions results in increased expression of COQ6 mRNA] (PMID 28655636)
- [Vehicle Emissions results in increased abundance of Particulate Matter] which results in decreased expression of COQ8B mRNA (PMID 36877189)
- [Vehicle Emissions results in increased abundance of Particulate Matter] which results in increased expression of CORO6 mRNA (PMID 38156290)
- [Vehicle Emissions results in increased abundance of Particulate Matter] which results in decreased expression of CPA4 mRNA (PMID 38156290)
- [[Vehicle Emissions results in increased abundance of Air Pollutants] which results in increased abundance of Particulate Matter] which results in increased expression of CPAP mRNA (PMID 29980036)
- [Vehicle Emissions results in increased abundance of Particulate Matter] which results in decreased expression of CPS1 mRNA (PMID 36877189)
- [Vehicle Emissions results in increased abundance of Particulate Matter] which affects the expression of CPSF7 mRNA (PMID 36877189)
- [Vehicle Emissions results in increased abundance of Particulate Matter] which results in increased expression of CPT2 mRNA (PMID 36877189)
- 2-methyl-2H-pyrazole-3-carboxylic acid (2-methyl-4-o-tolylazophenyl)amide inhibits the reaction [Vehicle Emissions results in decreased expression of CREBZF mRNA] (PMID 28655636)
- Wortmannin inhibits the reaction [Vehicle Emissions analog results in increased expression of CRP mRNA] (PMID 16263508)
- Wortmannin inhibits the reaction [Vehicle Emissions results in increased expression of CRP mRNA] (PMID 16263508)
- [Vehicle Emissions results in increased abundance of Particulate Matter] which results in decreased expression of CRTC1 mRNA (PMID 36877189)
- [Vehicle Emissions results in increased abundance of Particulate Matter] which results in increased expression of CRTC3 mRNA (PMID 36877189)
- [Vehicle Emissions results in increased abundance of Particulate Matter] which results in decreased expression of CS mRNA (PMID 36877189)
- [Vehicle Emissions results in increased abundance of Particulate Matter] which results in increased expression of CSAD mRNA (PMID 36877189)
- 1,3-dimethylthiourea inhibits the reaction [Vehicle Emissions results in increased secretion of CSF2 protein] (PMID 10645887)
- 2-(2-amino-3-methoxyphenyl)-4H-1-benzopyran-4-one inhibits the reaction [Vehicle Emissions results in increased secretion of CSF2 protein] (PMID 10645887)
- Acetylcysteine inhibits the reaction [Vehicle Emissions analog results in increased secretion of CSF2 protein] (PMID 10645887)
- Acetylcysteine inhibits the reaction [Vehicle Emissions results in increased secretion of CSF2 protein] (PMID 10645887)
- Cycloheximide inhibits the reaction [Vehicle Emissions results in increased secretion of CSF2 protein] (PMID 10645887)
- Cytochalasin D inhibits the reaction [Vehicle Emissions results in increased secretion of CSF2 protein] (PMID 10645887)
- Dactinomycin inhibits the reaction [Vehicle Emissions results in increased secretion of CSF2 protein] (PMID 10645887)
- Genistein inhibits the reaction [Vehicle Emissions results in increased secretion of CSF2 protein] (PMID 10645887)
- prolinedithiocarbamate inhibits the reaction [Vehicle Emissions results in increased secretion of CSF2 protein] (PMID 10645887)
- SB 203580 inhibits the reaction [Vehicle Emissions results in increased secretion of CSF2 protein] (PMID 10645887)
- sulforaphane inhibits the reaction [Vehicle Emissions analog results in increased expression of CSF2 protein] (PMID 16905640)
- Vehicle Emissions analog promotes the reaction [Histamine results in increased secretion of CSF2 protein] (PMID 10051702)
- [Air Pollutants results in increased abundance of Vehicle Emissions] which results in increased expression of CSF3 mRNA (PMID 26039251)
- [[Vehicle Emissions results in decreased abundance of Particulate Matter] which co-treated with Allergens] results in decreased expression of CSF3 mRNA (PMID 38851342)
- [[Vehicle Emissions results in decreased abundance of Particulate Matter] which co-treated with Allergens] results in increased expression of CSF3 mRNA (PMID 38851342)
- [Vehicle Emissions results in increased abundance of Particulate Matter] which results in increased expression of CSF3 mRNA (PMID 26039251)
- [Vehicle Emissions results in increased abundance of Particulate Matter] which results in increased expression of CSNK2A1 mRNA (PMID 36877189)
